Bcl2: innate immunity interactions
Curated in InnateDB. Organism: Mus musculus.

Rela physically associates with Bcl2 promoter (physical association; Bcl2 DNA). chromatin immunoprecipitation assay, T cell, spleen, PMID 23578476
Stat3 physically associates with Bcl2 gene (physical association; Bcl2 DNA). chromatin immunoprecipitation array, CD4-positive, alpha-beta T cell, spleen, PMID 20493732